Operon: metK
Organism: Escherichia coli K-12 MG1655
Source: RegulonDB 14.5
Location: 3086706-3087860, forward strand
Promoter sequences: the transcription start is the capital letter

Genes in order:
1. metK (b2942): methionine adenosyltransferase

Transcription units:
- metK, from promoter metKp (sigma70), start -129 from metK, sequence gattcaaaaaaaagtggaaatagggtgaagaattgacctaaaatagccatccagatgttaAtccatccataccgattaaca; repressed by CRP-cyclic-AMP, MetJ-SAM. Weak evidence.
- metK, from promoter metKp2 (sigma38), start -129 from metK, sequence gattcaaaaaaaagtggaaatagggtgaagaattgacctaaaatagccatccagatgttaAtccatccataccgattaaca; repressed by MetJ-SAM, CRP-cyclic-AMP. Weak evidence.
